Left side:
- N-(9Z-octadecenoyl)-L-lysine [N-oleoyl-L-lysine zwitterion]: CHEBI:149731; formula C24H46N2O3, charge 0; SMILES CCCCCCCC/C=C\CCCCCCCC(=O)N[C@@H](CCCC[NH3+])C(=O)[O-]
- H2O [water]: CHEBI:15377; formula H2O, charge 0; SMILES O
Right side:
- L-lysine [L-lysinium(1+)]: CHEBI:32551; formula C6H15N2O2, charge 1; SMILES [NH3+]CCCC[C@H]([NH3+])C(=O)[O-]
- (9Z)-octadecenoate [oleate]: CHEBI:30823; formula C18H33O2, charge -1; SMILES CCCCCCCC/C=C\CCCCCCCC(=O)[O-]
Reaction SMILES (left to right): CCCCCCCC/C=C\CCCCCCCC(=O)N[C@@H](CCCC[NH3+])C(=O)[O-].[H]O[H]>>[NH3+]CCCC[C@H]([NH3+])C(=O)[O-].CCCCCCCC/C=C\CCCCCCCC(=O)[O-]
Status: approved, chemically balanced.

Enzymes curated in Swiss-Prot (7 proteins, 6 organisms):
- Mus musculus (Mouse): Pm20d1, N-fatty-acyl-amino acid synthase/hydrolase PM20D1 (Q8C165; physiological direction left-to-right; experimental; PMID:32271712)
- Bos taurus (Bovine): PM20D1, N-fatty-acyl-amino acid synthase/hydrolase PM20D1 (Q2T9M7; physiological direction left-to-right; by similarity)
- Danio rerio (Zebrafish) (Brachydanio rerio): pm20d1.2, N-fatty-acyl-amino acid synthase/hydrolase PM20D1.2 (Q08BB2; physiological direction left-to-right; by similarity); pm20d1.1, N-fatty-acyl-amino acid synthase/hydrolase PM20D1.1 (Q32LT9; physiological direction left-to-right; by similarity)
- Gallus gallus (Chicken): PM20D1, N-fatty-acyl-amino acid synthase/hydrolase PM20D1 (Q5ZL18; physiological direction left-to-right; by similarity)
- Homo sapiens (Human): PM20D1, N-fatty-acyl-amino acid synthase/hydrolase PM20D1 (Q6GTS8; physiological direction left-to-right; by similarity)
- Xenopus tropicalis (Western clawed frog) (Silurana tropicalis): pm20d1, N-fatty-acyl-amino acid synthase/hydrolase PM20D1 (Q08BT9; physiological direction left-to-right; by similarity)

Literature: PMID:32271712

These participants make up RHEA:64192: N-(9Z-octadecenoyl)-L-lysine + H2O = L-lysine + (9Z)-octadecenoate
Gene Ontology function: GO:0004046 aminoacylase activity
Specific form of: an N-(fatty acyl)-L-lysine + H2O = L-lysine + a fatty acid (RHEA:64196)
